MNXR185089: reaction in the MetaNetX namespace

Reaction: D-mannose [side 1] + H(+) [side 2] + N(pros)-phospho-L-histidine residue [side 2] = Protein-Histidines [side 2] + aldehydo-D-mannose 6-phosphate [side 2]
Mass and charge balanced. Transport between compartments.
Compounds:
- D-mannose (MNXM1364107; chebi:4208), C6H12O6, charge 0, SMILES OC[C@H]1OC(O)[C@@H](O)[C@@H](O)[C@@H]1O
- H(+) (MNXM1; mnx:PROTON), H, charge 1, SMILES [H+]
- N(pros)-phospho-L-histidine residue (MNXM726468; chebi:64837), C6H6N3O4P*2, charge -2, SMILES [*]N[C@@H](CC1=CN=CN1P(=O)([O-])[O-])C([*])=O
- Protein-Histidines (MNXM680853; seedM:cpd27934), C6H8N3O*2, charge 1, SMILES [*][NH2+][C@@H](CC1=CNC=N1)C([*])=O
- aldehydo-D-mannose 6-phosphate (MNXM735946; chebi:231735), C6H11O9P, charge -2, SMILES O=C[C@@H](O)[C@@H](O)[C@H](O)[C@H](O)COP(=O)([O-])[O-]

The same reaction in each source database:
- ModelSEED rxn43330: D-Mannose [outside] + PTSH-PHOSPHORYLATED [inside] = Protein-Histidines [inside] + aldehydo-D-mannose 6-phosphate [inside]
